Organism: Homo sapiens
Source: HPA subcellular, main location

Members (2):
1. CAMSAP1, RMDN2

Category: Cytosol;Mitotic spindle